Actions of IGF-1 in the Growth Plate and its Role in Postnatal Bone Elongation
The Actions of IGF-1 in the Growth Plate and its Role in Postnatal Bone Elongation. Holly L. Racine, et al. Curr Osteoporos Rep. ;18(3):210-227. PMC7299241, F3

IGF-1 Induced Intracellular Signaling Pathway. The binding of IGF-1 to its receptor (IGF-1R) triggers downstream signaling cascades, which includes the phosphatidyl inositol-3 kinase (P13K) and mitogen-activated protein kinase (MAPK) pathways that ultimately lead to cell survival and proliferation. Illustration based on Crudden, Girnita, A, and Girnita, L [].

Candidate Homo sapiens genes, from OCR of the figure and alias matching: IGF1, GSK3B, MTOR, BAD
